Cross-talk between protein synthesis, energy metabolism and autophagy in cancer
Cross-talk between protein synthesis, energy metabolism and autophagy in cancer. Lisa M. Lindqvist, et al. Curr Opin Genet Dev. ;48:104-111. PMC5869074, F1

mTOR complex 1 (mTORC1) and mTOR complex 2 (mTORC2) are two functionally and structurally distinct complexes. In response to growth factors (e.g. IGFs) and hormones (e.g. insulin), mTORC1 is activated via the PI3K/AKT/TSC/RHEB pathway, whereas amino acids activate mTORC1 via RAG GTPases (reviewed in []). mTORC1 phosphorylates and inactivates translational inhibitor 4E-BPs, which then allows eIF4F complex assembly. Increased levels of eIF4F lead to reprogramming of the translatome which in part leads to selective increase in translation of long 5′UTR mRNAs that encode factors that protect mitochondrial integrity, and short 5′UTR mRNAs which encode components of the electron transport chain (ETC) complex. When energy resources are limiting, AMPK is activated to reduce anabolic processes, while stimulating catabolic ones (reviewed in []. This is in part achieved by inhibition of mTORC1. eEF2K phosphorylates eEF2 which interferes with its ribosomal association and reduces elongation rates. This suppresses protein synthesis and reduces energy consumption. mTORC1 and ERK inactivate eEF2K thereby increasing protein synthesis, whereas AMPK activates eEF2K and reduces translation rates. GCN2 and PERK are major eIF2α kinases that sense nutritional (e.g. limited glucose, amino acids etc.) and endoplasmic reticulum (ER) stress, respectively. eIF2α phosphorylation coincides with reduction in ternary complex (TC) levels. This leads to the suppression of global translation while translationally activating some of the upstream open reading frame (uORF) containing mRNAs including CHOP, ATF4, GADD34. ATF4 induces upregulation of amino acid transporters and aminoacyl-tRNA synthetases as well as a number of autophagy protein-encoding genes, including p62, ATG16L, LC3B, ATG12, ATG3, and BECN1. AMPK is a major positive regulator of the autophagy protein ULK1, while mTORC1 is a major negative regulator of autophagy. The ULK1 complex functions to initiate autophagosome formation along with the PI3K complex. This increased autophagic flux allows for cytoplasmic components to be recycled during acute nutrient starvation to feed back into the synthesis of vital proteins. Collectively, mTOR, AMPK, and eIF2α kinases coordination show multifaceted signaling nodes of nutrient sensing, translation, and autophagy. Of note, this representation of the pathways is simplified to highlight the mechanisms of coordination of mRNA translation, metabolism and autophagy. Detailed representation of mTOR, AMPK pathways and autophagy can be found in [,,].

Possible Homo sapiens genes, matched automatically to the figure's text: PTEN, TSC2, TSC1, RHEB, ULK1, ATG101, ATG13, EIF2A, ATG12, EIF4E, EEF2K, EEF2, ATF4, IRS1
